Pathway figure: Molecular Network of Colorectal Cancer and Current Therapeutic Options
Paper: Molecular Network of Colorectal Cancer and Current Therapeutic Options. Zhe Huang, et al. Front Oncol. 2022;12:852927. PMC9018988, F1
Text mining of the figure suggests these Homo sapiens genes: KRAS, APC, SMAD4, BRAF, MGMT, CDKN2A, MLH1, HLA-DRB1

Caption: The three major molecular pathways of colorectal cancer. The conventional chromosomal instability (CIN) pathway, initiated by APC mutation, then followed by mutations in KRAS, PIK3CA and SMAD4, loss of heterozygosity of p53 mutation was observed in most CRC cases. CRC progress and development via this pathway is often associated with no or low levels of the CpG island methylation pathway (CIMP- ), high levels of CIN (CIW+++), and microsatellite stability (MSS). Approximately one third CRC cases is regulated through the serrated pathway, which can be subdivided into CIMPlow MSS tumors with KRAS mutations, BRAF mutant CIMPhigh MSS tumors or BRAF mutant CIMPhigh microsatellite instability (MSI) tumors. Serrated pathway is commonly associated with silencing of 0-6-methylguanine-DNA methyltransferase (MGMT), cyclin-dependent kinase inhibitor 2A (CDKN2A) or MLHl. MSI pathway is a third important pathway of CRC caused by dysfunction of DNA mismatch repair genes, encoding Mutl homolog (MLH) or MutS homolog (MSH) proteins.
